Nuclear gene-encoded regulatory factors are essential for mitochondrial biogenesis and function
Role of mitochondria in diabetic peripheral neuropathy: Influencing the NAD+-dependent SIRT1–PGC-1α–TFAM pathway. Krish Chandrasekaran, et al. Int Rev Neurobiol. 2019;145:177-209. PMC6590704, F1

Nuclear gene-encoded regulatory factors are essential for mitochondrial biogenesis and function. The nuclear factors that regulate the expression of nDNA-encoded genes that regulate Mt metabolism and organelle biogenesis are SIRT1 and peroxisome proliferator-activated receptor γ coactivator-1α (PGC-1α). PGC-1α serves as a central component of the transcriptional regulatory circuitry that coordinately controls the energy-generating functions of Mt in accordance with the metabolic demands imposed by changing physiological conditions and disease. SIRT1 is a deacetylase enzyme that deacetylates PGC-1α and increases its activity. Our results show that genetic ablation of PGC-1α exacerbates DPN and is associated with Mt degeneration and increased oxidative stress. In contrast, nDNA-encoded factors such as TFAM act exclusively within the Mt to regulate the control of Mt transcription and replication of mtDNA. TFAM over-expression prevented a decrease in mtDNA copy number in diabetic DRG neurons, helped prevent experimental diabetic neuropathy, and protected DRG neurons from oxidative stress.

Automatic matches of the figure's words to Homo sapiens gene names (unchecked): TFAM, NRF1, SIRT1
